TOM-TIM22-mediated mitochondrial inner membrane protein insertion (GO:7770061)
GO-CAM causal activity model. Organism: Schizosaccharomyces pombe.
Gene products: SPBC12D12.05c, SPBC1604.04, anc1, flx1, fsf1, ggc1, hem25, leu5, mce1, mir1, mme1, mpc1, mpc2, mrs3, mrs4, mrx21, mtm1, oac1, odc1, ort1, pet801, pet802, rim2, sdh3, sdh4, tim10, tim13, tim17, tim22, tim23, tim54, tim8, tim9, tom22, tom40, tom5, tom6, tom7, tom70, yea6, yhm2, ymc1

Steps, upstream to downstream:
1. activity of tom5 (part of TOM complex) [no data found: GO_REF:0000015]
   occurs in: mitochondrial outer membrane [GO_REF:0000111]
   part of: TOM-TIM22-mediated mitochondrial inner membrane protein insertion [GO_REF:0000111]
   is constitutively upstream of step 6 (tom40 transmembrane protein transporter activity); step 4 (tom22 mitochondrial signal sequence receptor activity)

2. activity of tom6 (part of TOM complex) [no data found: GO_REF:0000015]
   occurs in: mitochondrial outer membrane [GO_REF:0000111]
   part of: TOM-TIM22-mediated mitochondrial inner membrane protein insertion [GO_REF:0000111]
   is constitutively upstream of step 6 (tom40 transmembrane protein transporter activity) [no data found: GO_REF:0000015]; step 4 (tom22 mitochondrial signal sequence receptor activity) [no data found: GO_REF:0000015]

3. mitochondrial signal sequence receptor activity, enabled by tom70 (part of TOM complex) [author statement without traceable support: GO_REF:0000051]
   occurs in: mitochondrial outer membrane [GO_REF:0000111]
   part of: TOM-TIM22-mediated mitochondrial inner membrane protein insertion [GO_REF:0000111]
   provides input for step 4 (tom22 mitochondrial signal sequence receptor activity) [biological aspect of ancestor: GO_REF:0000033]

4. mitochondrial signal sequence receptor activity, enabled by tom22 (part of TOM complex) [sequence orthology: GO_REF:0000024]
   occurs in: mitochondrial outer membrane [GO_REF:0000002]
   part of: TOM-TIM22-mediated mitochondrial inner membrane protein insertion [GO_REF:0000111]
   provides input for step 6 (tom40 transmembrane protein transporter activity)

5. activity of tom7 (part of TOM complex) [no data found: GO_REF:0000015]
   occurs in: mitochondrial outer membrane [GO_REF:0000033]
   part of: TOM-TIM22-mediated mitochondrial inner membrane protein insertion [GO_REF:0000111]
   is constitutively upstream of step 6 (tom40 transmembrane protein transporter activity)

6. transmembrane protein transporter activity, enabled by tom40 (part of TOM complex) [biological aspect of ancestor, evidence: GO_REF:0000002, GO_REF:0000033]
   occurs in: mitochondrial outer membrane [GO_REF:0000002]
   part of: TOM-TIM22-mediated mitochondrial inner membrane protein insertion [GO_REF:0000111]
   provides input for step 8 (Tim9-Tim10 complex unfolded protein holdase activity) [biological aspect of ancestor, evidence: GO_REF:0000002, GO_REF:0000033]; step 7 (Tim8-Tim13 complex unfolded protein holdase activity) [biological aspect of ancestor, evidence: GO_REF:0000002, GO_REF:0000033]

7. unfolded protein holdase activity, enabled by Tim8-Tim13 complex (made of tim13, tim8) [sequence orthology: GO_REF:0000024]
   input: tim23
   occurs in: mitochondrial intermembrane space [GO_REF:0000111]
   part of: TOM-TIM22-mediated mitochondrial inner membrane protein insertion [GO_REF:0000111]
   provides input for step 9 (tim54 activity)

8. unfolded protein holdase activity, enabled by Tim9-Tim10 complex (made of tim10, tim9) [sequence orthology: GO_REF:0000024]
   input: mpc1; mpc2
   occurs in: mitochondrial intermembrane space [GO_REF:0000111]
   part of: TOM-TIM22-mediated mitochondrial inner membrane protein insertion [GO_REF:0000111]
   provides input for step 9 (tim54 activity)

9. activity of tim54 (part of TIM22 mitochondrial import inner membrane insertion complex) [no data found: GO_REF:0000015]
   occurs in: mitochondrial inner membrane [GO_REF:0000111]
   part of: TOM-TIM22-mediated mitochondrial inner membrane protein insertion [GO_REF:0000111]
   is constitutively upstream of step 11 (tim22 membrane insertase activity) [no data found: GO_REF:0000015]

10. protein-membrane adaptor activity, enabled by sdh3 (part of TIM22 mitochondrial import inner membrane insertion complex) [author statement without traceable support: GO_REF:0000051]
   occurs in: mitochondrial inner membrane [GO_REF:0000111]
   part of: TOM-TIM22-mediated mitochondrial inner membrane protein insertion [GO_REF:0000111]
   directly positively regulates (+) step 11 (tim22 membrane insertase activity) [author statement without traceable support: GO_REF:0000051]

11. membrane insertase activity, enabled by tim22 (part of TIM22 mitochondrial import inner membrane insertion complex) [biological aspect of ancestor: GO_REF:0000033]
   input: odc1 [PMID 32645990]; mrx21 [PMID 32645990]; SPBC12D12.05c [PMID 32645990]; anc1 [PMID 32645990]; mce1 [PMID 32645990]; leu5 [PMID 32645990]; flx1 [PMID 32645990]; mtm1 [PMID 32645990]; ymc1 [PMID 32645990]; hem25 [PMID 32645990]; ggc1 [PMID 32645990]; mir1 [PMID 32645990]; mrs3 [PMID 32645990]; mrs4 [PMID 32645990]; mme1 [PMID 32645990]; yea6 [PMID 32645990]; ort1 [PMID 32645990]; oac1 [PMID 32645990]; rim2 [PMID 32645990]; mpc1 [PMID 31907035]; mpc2 [PMID 31907035]; pet801 [PMID 32645990]; pet802 [PMID 32645990]; fsf1; SPBC1604.04 [PMID 32645990]; tim22; tim17; sdh3; sdh4; tim54; yhm2 [PMID 32645990]
   occurs in: mitochondrial inner membrane [GO_REF:0000111]
   part of: TOM-TIM22-mediated mitochondrial inner membrane protein insertion [GO_REF:0000111]